A mathematical model (cellular organisms)

Compartments: cell (size 1) GO:0005623

Species
- A: symbol species_0; initial 0; InterPro IPR000342. GAP
- G: symbol species_1; initial 1e-08; GO:0005834. inactive G protein
- GA: symbol species_2; initial 0; InterPro IPR000342; GO:0005834
- T: symbol species_3; initial 0.000468; CHEBI:15996; KEGG C00044. GTP
- R: symbol species_4; initial 1e-05; GO:0043235; InterPro IPR000337. Receptor
- G*T: symbol species_5; initial 0; CHEBI:15996; GO:0005834. active G protein
- GD: symbol species_6; initial 0; CHEBI:17552; GO:0005834
- Pi: symbol species_7; initial 0.0044; CHEBI:18367
- D: symbol species_8; initial 0.000149; CHEBI:17552; KEGG C00035. GDP
- RG: symbol species_9; initial 0; GO:0005834; GO:0043235
- RG*T: symbol species_10; initial 0; CHEBI:15996; GO:0005834; GO:0043235
- G*AT: symbol species_11; initial 0; CHEBI:15996; InterPro IPR000342; GO:0005834
- GAD: symbol species_12; initial 0; CHEBI:17552; InterPro IPR000342; GO:0005834
- RGD: symbol species_13; initial 0; CHEBI:17552; GO:0005834; GO:0043235
- RGA: symbol species_14; initial 0; InterPro IPR000342; GO:0005834; GO:0043235
- RG*AT: symbol species_15; initial 0; CHEBI:15996; InterPro IPR000342; GO:0005834; GO:0043235
- RGAD: symbol species_16; initial 0; CHEBI:17552; InterPro IPR000342; GO:0005834; GO:0043235

Reactions
1. G protein binding GTP: G + T <=> G*T
   rate = compartment_0 * (k1 * species_1 * species_3 - k2 * species_5)
   with k1 = 529000, k2 = 8.38e-06
   GO:0005525, GO:0005515
2. G*T  hydrolysis: G*T <=> GD + Pi
   rate = compartment_0 * (k1 * species_5 - k2 * species_6 * species_7)
   with k1 = 0.013, k2 = 9.03e-07
   Reactome REACT_348, GO:0003924
3. GD dissociation: GD <=> G + D
   rate = compartment_0 * (k1 * species_6 - k2 * species_1 * species_8)
   with k1 = 0.0001, k2 = 62.3
   GO:0043241
4. RG binding GTP: RG + T <=> RG*T
   rate = compartment_0 * (k1 * species_9 * species_3 - k2 * species_10)
   with k1 = 853000, k2 = 0.00468
   GO:0005525, GO:0032403
5. G*T binding Receptor: G*T + R <=> RG*T
   rate = compartment_0 * (k1 * species_5 * species_4 - k2 * species_10)
   with k1 = 1.32e+08, k2 = 1.28
   GO:0005102, GO:0001664
6. G*T binding GAP: G*T + A <=> G*AT
   rate = compartment_0 * (k1 * species_5 * species_0 - k2 * species_11)
   with k1 = 386000, k2 = 0.0408
   GO:0032403
7. GD binding GAP: GD + A <=> GAD
   rate = compartment_0 * (k1 * species_6 * species_0 - k2 * species_12)
   with k1 = 64100, k2 = 0.95
   GO:0032403
8. GD binding Receptor: GD + R <=> RGD
   rate = compartment_0 * (k1 * species_6 * species_4 - k2 * species_13)
   with k1 = 9.47e+07, k2 = 0.00227
   GO:0005102, GO:0001664
9. RG*T hydrolysis: RG*T <=> RGD + Pi
   rate = compartment_0 * (k1 * species_10 - k2 * species_13 * species_7)
   with k1 = 0.013, k2 = 2.22e-09
   GO:0003924, Reactome REACT_348
10. RGD dissociation: RGD <=> RG + D
   rate = compartment_0 * (k1 * species_13 - k2 * species_9 * species_8)
   with k1 = 2, k2 = 1.47e+06
   GO:0043241
11. G*AT hydrolysis: G*AT <=> GAD + Pi
   rate = compartment_0 * (k1 * species_11 - k2 * species_12 * species_7)
   with k1 = 25, k2 = 0.244
   GO:0003924, Reactome REACT_348
12. GAD dissociation: GAD <=> GA + D
   rate = compartment_0 * (k1 * species_12 - k2 * species_2 * species_8)
   with k1 = 0.0001, k2 = 3.83
   GO:0043241
13. GA binding Receptor: GA + R <=> RGA
   rate = compartment_0 * (k1 * species_2 * species_4 - k2 * species_14)
   with k1 = 3.96e+09, k2 = 5.43e-05
   GO:0005102, GO:0001664
14. RGA binding  GTP: RGA + T <=> RG*AT
   rate = compartment_0 * (k1 * species_14 * species_3 - k2 * species_15)
   with k1 = 1.62e+06, k2 = 0.00875
   GO:0005525, GO:0032403
15. RG*T binding GAP: RG*T + A <=> RG*AT
   rate = compartment_0 * (k1 * species_10 * species_0 - k2 * species_15)
   with k1 = 6.3e+06, k2 = 0.478
   GO:0032403, GO:0005102
16. RG*AT hydrolysis: RG*AT <=> RGAD + Pi
   rate = compartment_0 * (k1 * species_15 - k2 * species_16 * species_7)
   with k1 = 25, k2 = 0.00297
   GO:0003924, Reactome REACT_348
17. RGAD dissociation: RGAD <=> RGA + D
   rate = compartment_0 * (k1 * species_16 - k2 * species_14 * species_8)
   with k1 = 2.75, k2 = 2940
   GO:0043241

Rules and equations
- parameter_0 = (species_5 + species_10 + species_15 + species_11) / 1e-08
- parameter_1 = (25 * species_15 + 25 * species_11 + 0.013 * species_10 + 0.013 * species_5) / 1e-08

This is Maurya2005_GTPaseCycle_reducedOrder (BioModels BIOMD0000000085).

Organism: cellular organisms
Publication: PMID 16986265
Annotated as: GO:0008277

This model is according to the paper Reduced-order modeling of biochemical networks: application to the GTPase-cycle signalling module by Maurya et al 2006.The figure 4c is reproduced by Copasi 4.0.19 (development) .It is three-dimensional logarithmic plots show the output of simulations of Z at various concentrations of R and GAP.